HO (SGD:S000002386)
Organism: Saccharomyces cerevisiae S288C
Type: Gene Ontology causal activity model

Annotated activities:
- HO has endonuclease activity [direct assay: PMID 6099261]
- HO acts in mating type switching [mutant phenotype: PMID 6297747]
- HO acts in gene conversion at mating-type locus [direct assay: PMID 6313222]
- HO has zinc ion binding [automatically integrated combinatorial: PMID 30358795]
Other statements:
- HO (located in nucleus) [high throughput direct assay: PMID 14562095]